MNXR119521: UDP-N-acetyl-D-glucosamine O-acetyl transferase

Reaction: 4-O-acetyl-UDP-N-acetylglucosamine + CoA = acetyl-CoA + UDP-N-acetyl-alpha-D-glucosamine
Mass and charge balanced.
Compounds:
- 4-O-acetyl-UDP-N-acetylglucosamine (MNXM1100398; metacycM:CPD-16879), C19H27N3O18P2, charge -2, SMILES CC(=O)N[C@H]1[C@@H](OP(=O)([O-])OP(=O)([O-])OC[C@H]2O[C@@H](N3C=CC(=O)NC3=O)[C@H](O)[C@@H]2O)O[C@H](CO)[C@@H](OC(C)=O)[C@@H]1O
- CoA (MNXM727276; chebi:57287), C21H32N7O16P3S, charge -4, SMILES CC(C)(COP(=O)([O-])OP(=O)([O-])OC[C@H]1O[C@@H](N2C=NC3=C2N=CN=C3N)[C@H](O)[C@@H]1OP(=O)([O-])[O-])[C@@H](O)C(=O)NCCC(=O)NCCS
- acetyl-CoA (MNXM1104266; chebi:57288), C23H34N7O17P3S, charge -4, SMILES CC(=O)SCCNC(=O)CCNC(=O)[C@H](O)C(C)(C)COP(=O)([O-])OP(=O)([O-])OC[C@H]1O[C@@H](N2C=NC3=C2N=CN=C3N)[C@H](O)[C@@H]1OP(=O)([O-])[O-]
- UDP-N-acetyl-alpha-D-glucosamine (MNXM1104529; chebi:57705), C17H25N3O17P2, charge -2, SMILES CC(=O)N[C@H]1[C@@H](OP(=O)([O-])OP(=O)([O-])OC[C@H]2O[C@@H](N3C=CC(=O)NC3=O)[C@H](O)[C@@H]2O)O[C@H](CO)[C@@H](O)[C@@H]1O
EC numbers: 2.3.1

The same reaction in each source database:
- MetaCyc RXN-15652 (UDP-N-acetyl-D-glucosamine O-acetyl transferase): UDP-N-acetyl-alpha-D-glucosamine + acetyl-CoA => 4-O-acetyl-UDP-N-acetylglucosamine + coenzyme A
- ModelSEED rxn45164 (UDP-N-acetyl-D-glucosamine O-acetyl transferase): Acetyl-CoA + UDP-N-acetylglucosamine = CoA + 4-O-acetyl-UDP-N-acetylglucosamine
